PSO2 (SGD:S000004745)
GO-CAM causal activity model. Organism: Saccharomyces cerevisiae S288C.

Annotated activities:
- PSO2 has 5'-3' exonuclease activity [PMID 15590324]
- PSO2 has damaged DNA binding [PMID 7035927]
- PSO2 acts in interstrand cross-link repair [PMID 22912599]
- PSO2 acts in DNA repair [PMID 1736091]
- PSO2 has zinc ion binding [PMID 30358795]
Other statements:
- PSO2 (located in nucleus) [PMID 22842922]